3-Ketolactose
KEGG glycan G10531
Also called: (3-keto-Gal)1 (Glc)1

[Properties]
  Mass: 340.3
  Composition: (3-keto-Gal)1 (Glc)1

[Reactions]
  3-Ketolactose + H2O <=> 3-Keto-beta-D-galactose + beta-D-Glucose (R06144, EC 3.2.1.23)
  Lactose + Acceptor <=> 3-Ketolactose + Reduced acceptor (R06219, EC 1.1.99.13)

[Comment]
  Same as: C05403
